Daunorubicin
organism not stated, Comparative Toxicogenomics Database, MeSH D003630

Daunorubicin results in decreased activity of protein:
- NR3C1 (PMID 19255438)
- TOP2A (PMID 19885609)

Daunorubicin affects the expression of:
- SPHK1 (PMID 18283525)

Interactions in context:
- ABCB1 protein results in decreased susceptibility to Daunorubicin (PMID 34780725)
- ABCB1 results in decreased susceptibility to Daunorubicin (PMID 18310528)
- dabrafenib inhibits the reaction [ABCB1 protein results in decreased susceptibility to Daunorubicin] (PMID 34780725)
- Mometasone Furoate inhibits the reaction [ABCB1 results in decreased susceptibility to Daunorubicin] (PMID 18310528)
- AKR1B10 protein results in decreased susceptibility to Daunorubicin (PMID 21640744)
- AKR1B10 protein results in increased reduction of Daunorubicin (PMID 21640744)
- [epalrestat results in decreased activity of AKR1B10 protein] which results in increased susceptibility to Daunorubicin (PMID 21640744)
- SPHK1 affects the susceptibility to Daunorubicin (PMID 18283525)

Effects on cell and tissue processes:
- Daunorubicin results in increased positive regulation of cell size, in Myocytes, Cardiac, Cells, Cultured (PMID 11861821)
- Daunorubicin results in increased regulation of cell size, in Myocytes, Cardiac, Cells, Cultured (PMID 11861821)
